Target: DYDC1
Organism: Homo sapiens
Identifier: Q8WWB3
Protein name: DPY30 domain-containing protein 1

Regulation collected from pathway and interaction resources:
- Binding partners, no direction known: DPY30 [HPRD, HuRI, IntAct, SPIKE; PMID 16189514, 32296183]; HGS [HINT, HuRI; PMID 26871637]; MID2 [HPRD, HuRI, SPIKE; PMID 16189514, 17145710]; NME5 [HPRD, HuRI, IntAct, SPIKE; PMID 16189514, 25416956, 31515488, 32296183, 17145710]; TCHP [HuRI, IntAct; PMID 25416956, 32296183]; TXLNB [HuRI, IntAct; PMID 25416956, 32296183]; USHBP1 [HPRD, HuRI, IntAct, SPIKE; PMID 16189514, 25416956, 32296183, 17145710]

Intercellular roles and location: intracellular